Ortholog: E3 ubiquitin-protein ligase UBR2
KEGG ortholog K10626
Symbol: UBR2
EC: 2.3.2.27

## Genes in model organisms
* Homo sapiens (human): UBR2
* Mus musculus (house mouse): Ubr2
* Drosophila melanogaster (fruit fly): Ubr1
* Caenorhabditis elegans (nematode): ubr-1
* Rattus norvegicus (rat): Ubr2
